Pathway figure: Sphingolipid biosynthetic pathway leading to ceramide and sphingosine 1-phosphate (S1P) formation
Paper: Targeting the Sphingosine-1-phosphate axis for developing non-narcotic pain therapeutics. Silvia Squillace, et al. Trends Pharmacol Sci. ;41(11):851-867. PMC8491165, F1
Possible Homo sapiens genes, matched automatically to the figure's text: SMS, SPNS2, S1PR5, S1PR1, S1PR3, S1PR4, S1PR2
Possible Mus musculus genes, matched automatically to the figure's text: Sms, Spt, Spns2, Spl, S1pr5, S1pr3, S1pr4, S1pr2

Caption: Ceramide can be formed either by a catabolic pathway, from the hydrolysis of membrane sphingomyelin, or by de novo biosynthesis, starting from the condensation of serine with palmitate in the endoplasmic reticulum. Ceramide and its bioactive metabolite S1P mediate several inflammatory, proapoptotic and nociceptive signalling cascades. S1P can cross the plasma membrane through either non-specific ABC transporters or through the recently discovered Spinster 2 (SPNS2) transporter, which is specific for S1P. S1P signalling is mediated by five G-protein coupled receptors (S1PR1-5). CDase, ceramidase; CerS, ceramide synthase; SMase, sphingomyelinase; SMS, sphingomyelin synthase; SphK, sphingosine kinases; SPL, S1P lyase; SPPase, sphingosine phosphate phosphatase; SPT, serine palmitoyltransferase.
